A drug group

Class:
* Anti-allergic agent
* DG01557  Histamine receptor antagonist
* DG01482  Histamine receptor H1 antagonist

This drug group is Chlorphenamine.
KEGG drug group DG01099

Members:
* D07398  Chlorphenamine (INN)
* D00665  Chlorpheniramine maleate (JP18/USP)  <JP>
* D03475  Chlorpheniramine polistirex (USAN)

Comment:
* ATC code: R06AB04
